Cadmium
Pleurodeles waltl, Comparative Toxicogenomics Database, MeSH D002104

Cadmium results in decreased activity of protein:
- GAPDH (PMID 12798935)
